cytidine(in) = cytidine(out)
Rhea reaction RHEA:75367

Left side:
- cytidine (inside): CHEBI:17562; formula C9H13N3O5, charge 0; SMILES Nc1ccn([C@@H]2O[C@H](CO)[C@@H](O)[C@H]2O)c(=O)n1
Right side:
- cytidine (outside): CHEBI:17562; formula C9H13N3O5, charge 0; SMILES Nc1ccn([C@@H]2O[C@H](CO)[C@@H](O)[C@H]2O)c(=O)n1
Reaction SMILES (left to right): NC1=NC(=O)N([C@@H]2O[C@H](CO)[C@@H](O)[C@H]2O)C=C1>>NC1=NC(=O)N([C@@H]2O[C@H](CO)[C@@H](O)[C@H]2O)C=C1
Status: approved, transport across a membrane, chemically balanced.
Cross-references: Reactome R-HSA-109527.3; Reactome R-HSA-109529.3; Reactome R-HSA-109534.4; Reactome R-HSA-109536.4; Reactome R-HSA-727749.3; Reactome R-HSA-727767.3

Enzymes curated in Swiss-Prot (11 proteins, 5 organisms):
- Crithidia fasciculata: Nucleoside transporter 1 (Q9GTP5; experimental; PMID:15694482)
- Homo sapiens (Human): SLC29A2, Equilibrative nucleoside transporter 2 (Q14542; physiological direction left-to-right and right-to-left; experimental; PMID:10722669, PMID:12590919); SLC29A1, Equilibrative nucleoside transporter 1 (Q99808; experimental; PMID:10722669, PMID:15037197); SLC29A3, Equilibrative nucleoside transporter 3 (Q9BZD2; experimental; PMID:19164483)
- Bos taurus (Bovine): SLC29A3, Equilibrative nucleoside transporter 3 (A1A4N1; by similarity)
- Mus musculus (Mouse): Slc29a2, Equilibrative nucleoside transporter 2 (Q61672; physiological direction left-to-right and right-to-left; by similarity); Slc29a3, Equilibrative nucleoside transporter 3 (Q99P65; by similarity); Slc29a1, Equilibrative nucleoside transporter 1 (Q9JIM1; by similarity)
- Rattus norvegicus (Rat): Slc29a1, Equilibrative nucleoside transporter 1 (O54698; by similarity); Slc29a2, Equilibrative nucleoside transporter 2 (O54699; physiological direction left-to-right and right-to-left; by similarity); Slc29a3, Equilibrative nucleoside transporter 3 (Q80WK7; by similarity)

Literature: PMID:19164483, PMID:10722669
